Organism: Pseudomonas aeruginosa PAO1
Location: Cytoplasm (Potential)
General function: Translation, ribosomal structure and biogenesis
Specific function: Transfers and isomerizes the ribose moiety from AdoMet to the 7-aminomethyl group of 7-deazaguanine (preQ1-tRNA) to give epoxyqueuosine (oQ-tRNA)

Reactions:
7-aminomethyl-7-deazaguanosine34 in tRNA + S-adenosyl-L-methionine => Hydrogen ion + L-Methionine + Adenine + epoxyqueuosine
tRNA-with-7-aminomethyl-7-deazaguanine + S-Adenosylmethionine => tRNAs-containing-epoxy-quenosine + Adenine + L-Methionine + Hydrogen ion

Metabolites:
7-Aminomethyl-7-deazaguanosine; Adenine; epoxyqueuosine; Hydrogen ion; L-Methionine

Gene Ontology:
Function: catalytic activity; isomerase activity; transferase activity
Process: cellular macromolecule metabolic process; macromolecule metabolic process; metabolic process; ncRNA metabolic process; queuosine biosynthetic process; RNA metabolic process; tRNA metabolic process; tRNA modification; tRNA processing

Protein: S-adenosylmethionine:tRNA ribosyltransferase-isomerase (queA, PA3824); also called Queuosine biosynthesis protein queA